# gamma-tocopherol lyase (decyclizing)
KEGG reaction R07502

[Equation]
2,3-Dimethyl-5-phytylquinol <=> gamma-Tocopherol

[Compounds]
gamma-Tocopherol (C02483, C28H48O2)
2,3-Dimethyl-5-phytylquinol (C15883, C28H48O2)

[Substrate-product pairs]
gamma-Tocopherol / 2,3-Dimethyl-5-phytylquinol (RC01911)

[Pathways]
Ubiquinone and other terpenoid-quinone biosynthesis (map00130)
Metabolic pathways (map01100)
Biosynthesis of secondary metabolites (map01110)
Biosynthesis of cofactors (map01240)

[Modules]
Tocopherol/tocotorienol biosynthesis, homogentisate + phytyl/geranylgeranyl-PP => tocopherol/tocotorienol (M00112)

[Enzymes]
tocopherol cyclase (EC 5.5.1.24)

[Orthologs]
tocopherol cyclase (VTE1, SXD1, K09834): Arabidopsis VTE1

[Cross-references]
RHEA: 37986
